Organism: Syntrophobacter fumaroxidans (strain DSM 10017 / MPOB)

Sub-pathway: L-glutamate 5-semialdehyde from L-glutamate
Step 2 of 2: Gamma-glutamyl phosphate reductase, gene proA (Sfum_3644), UniProt A0LPG2, EC 1.2.1.41
  L-glutamate 5-semialdehyde + phosphate + NADP(+) = L-glutamyl 5-phosphate + NADPH + H(+) [RHEA:19541]
  Location: Cytoplasm
  Function: Catalyzes the NADPH-dependent reduction of L-glutamate 5-phosphate into L-glutamate 5-semialdehyde and phosphate. The product spontaneously undergoes cyclization to form 1-pyrroline-5-carboxylate.
  Evidence for the pathway: by sequence model

Pathway: L-proline biosynthesis (amino-acid biosynthesis) in Syntrophobacter fumaroxidans (strain DSM 10017 / MPOB).
